Paper: PMC6457102
Pathway figure: Diagram depicting the proposed metabolic responses of brown, white, and beige adipocytes under cold-acclimating conditions
